A biochemical reaction

[Equation]
Vanillate + NAD+ + H2O <=> 4-Hydroxy-3-methoxy-benzaldehyde + Oxygen + NADH + H+

[Compounds]
  H2O (C00001, H2O)
  NAD+ (C00003, C21H28N7O14P2)
  NADH (C00004, C21H29N7O14P2)
  Oxygen (C00007, O2)
  H+ (C00080, H)
  4-Hydroxy-3-methoxy-benzaldehyde (C00755, C8H8O3)
  Vanillate (C06672, C8H8O4)

[Substrate-product pairs]
  NAD+ / NADH (RC00001)
  4-Hydroxy-3-methoxy-benzaldehyde / Vanillate (RC00075)

This reaction is 4-hydroxy-3-methoxybenzoate:oxygen oxidoreductase.
KEGG reaction R05273

[Enzymes]
  aryl-aldehyde oxidase (EC 1.2.3.9)
